A KEGG ortholog group

Reactions catalysed
- Reduced FMN + NAD+ <=> FMN + NADH + H+ (R05705)

Pathways
- Biosynthesis of type II polyketide products (map01057)
- Metabolic pathways (map01100)
- Biosynthesis of secondary metabolites (map01110)

Modules
- Dihydrokalafungin biosynthesis, octaketide => dihydrokalafungin (M00779)

Functional classification
- KEGG Orthology (KO) > Brite Hierarchies > Protein families: metabolism > Polyketide biosynthesis proteins
- Polyketide biosynthesis proteins > Polyketide tailoring proteins > Others

The ortholog described above: flavin reductase ActVB
KEGG ortholog K14631
Symbol: actVB
EC: 1.5.1.-

References
- Valton J et al. A two-component flavin-dependent monooxygenase involved in actinorhodin biosynthesis in Streptomyces coelicolor. J Biol Chem 279:44362-9 (2004) doi:10.1074/jbc.M407722200
- Valton J et al. An aromatic hydroxylation reaction catalyzed by a two-component FMN-dependent Monooxygenase. The ActVA-ActVB system from Streptomyces coelicolor. J Biol Chem 281:27-35 (2006) doi:10.1074/jbc.M506146200
- Ellis HR. The FMN-dependent two-component monooxygenase systems. Arch Biochem Biophys 497:1-12 (2010) doi:10.1016/j.abb.2010.02.007
- Filisetti L et al. Mechanism and substrate specificity of the flavin reductase ActVB from Streptomyces coelicolor. J Biol Chem 278:296-303 (2003) doi:10.1074/jbc.M209689200
